EC 2.7.1.91: sphinganine kinase (BRENDA) (part 7 of 11)
Reaction: ATP + sphinganine = ADP + sphinganine 1-phosphate
Variants in Homo sapiens: S225A (site-directed mutagenesis, the mutation significantly reduces the preferred binding to plasma over nuclear membrane, the mutant shows 39% reduced activity compared to the wild-type) [Baker 2013]; S225D (site-directed mutagenesis, mutation of S225 to aspartic and glutamic acids, mimicing serine phosphorylation, does not alter SK1 activity but maintains preferred binding of SK1 to plasma membrane over nuclear membrane) [Baker 2013]; S225E (site-directed mutagenesis, mutation of S225 to aspartic and glutamic acids, mimicing serine phosphorylation, does not alter SK1 activity but maintains preferred binding of SK1 to plasma membrane over nuclear membrane) [Baker 2013]; S351A (site-directed mutagenesis, the mutant shows about 115% of wild-type activity) [Baker 2013]; S401A (site-directed mutagenesis, the mutant shows about 109% of wild-type activity) [Baker 2013]; S430A (site-directed mutagenesis, the mutant shows about 124% of wild-type activity) [Baker 2013]; S441A (site-directed mutagenesis, the mutant shows about 35% of wild-type activity) [Baker 2013]; S79A (site-directed mutagenesis, the mutant shows a 1.5fold increase in Km compared to the wild-type) [Baker 2013]; S79D (site-directed mutagenesis, the mutant is catalytically inactive) [Baker 2013]; T54A (site-directed mutagenesis, the mutant shows reduced activity compared to the wild-type) [Baker 2013]; T54A (site-directed mutagenesis, the mutant loses selective binding to vesicles comprised of phosphatidylcholine and phosphatidylserine over those comprised of phosphatidylcholine and phosphatidylglycerol) [Baker 2013]; T54A (site-directed mutagenesis, the mutant shows 55% reduced activity compared to the wild-type) [Baker 2013]; T578A (site-directed mutagenesis, the mutant shows about 56% of wild-type activity) [Baker 2013]; T74A (site-directed mutagenesis, the mutation significantly reduces the preferred binding to plasma over nuclear membrane) [Baker 2013]; V290N (site-directed mutagenesis, the mutant is inactive) [Baker 2013]; V290N (site-directed mutagenesis, the mutant shows highly reduced activity compared to the wild-type) [Baker 2013]; V327A/L328Q (site-directed mutagenesis, the mutant shows about 75% of wild-type activity) [Baker 2013]; enzyme knockdown in HeLa cells using siRNA cell treatment. Enzyme knockdown significantly enhances RANTES induction in response to TNF with no statistically significant effect on unstimulated levels. RANTES induction is highly NF-kappaB-dependent as shown using NF-kappaB inhibitor BAY 11-7082 [Adada 2013]
Variants in Homo sapiens: D81A (site-directed mutagenesis, the mutant shows essentially no activity for phosphoryl transfer and ADP formation) [Wang 2013]; D81N (site-directed mutagenesis, the mutant shows reduced activity compared to the wild-type enzyme) [Wang 2013]; construction of an N- and C-terminally truncated enzyme form comprising residues 9-364 of full-length 368 residues, the mutant is catalytically active [Wang 2013]; R56A/R57A/H59A/R61A (the mutations of isoform SphK1 reduce the phorbol 12-myristate 13-acetate- and ceramide 1-phosphate-induced translocation of isoform SphK1 to the plasma membrane, however, the capacity of ceramide 1-phosphate to bind with and activate isoform SphK1 is not affected by the mutations) [Nishino 2019]; S225A (the mutant is not able to translocate to the plasma membrane) [Nishino 2019]
Subunits in Homo sapiens: More relationship to diacylglyceride kinases, NAD+ kinases and 6-phosphofructokinases [Labesse 2002]; structure analysis of the 2 isozymes, schematic map, the enzyme contains 5 sequences stretches C1-C5 typical for lipid kinases, but the enzyme does not contain distinct domains for catalysis or substrate binding, overview [Baumruker 2005]; isoform Sk1 interacts with four-and-a-half LIM only protein FHL-2. Overexpression of FHL-2 in endothelial cells inhibits VEGF-induced Sk1 activity, phosphatidylinositol 3-kinase activity, and phosphorylation of Akt and eNOS. Overexpression of FHL-2 has no effect on sphinganine 1-phosphate induced Akt phosphorylation. VEGF stimulation decreases the binding of FHL-2 and Sk1. Depletion of FHL-2 by siRNA increases endothelial cell migration accompanied with Sk1 and Akt activation [Hayashi 2009]; isoform SK1 interacts with subunit 7 of cytosolic chaperonin CCT, i.e. chaperonin containing t-complex polypeptide, also called TRiC for TCP-1 ring complex, a hexadecameric chaperonin that binds unfolded polypeptides. Other CCT/TRiC subunits also associate with SK1 in HEK293T cell lysates in an ATP-sensitive manner. CCT/TRiC binds specifically to newly translated SK1. Depletion of functional CCT/TRiC through the use of RNA interference in HeLa cells or temperature sensitive CCT mutants reduces cellular SK1 activity [Zebol 2009]; oligomeric protein containing noncooperative catalytic sites, the allosteric site exerts an autoinhibition of the catalytic site [Lim 2011]; x * 42500 [Baker 2013]; x * 65200 [Baker 2013]; the SphK1 structure reveals a two-domain architecture in which its catalytic site is located in the cleft between the two domains and a hydrophobic lipid-binding pocket is buried in the C-terminal domain, structure comparisons with Staphylococcus aureus DgkB, PDB ID 2QVL, and Archaeoglobus fulgidus NAD kinase, PDB ID 1ZOZ [Wang 2013]; homodimer [Bayraktar 2017]
Molecular weight in Homo sapiens: 42000 Da (SDS-PAGE, splice variant SK-1a) [Huwiler 2006]; 51000 Da (SDS-PAGE, splice variant SK-1b) [Huwiler 2006]; 39000 Da (SDS-PAGE) [Francy 2007]; 30000 Da (SDS-PAGE) [Taha 2006a]; 43000 Da [Leclerq 2006]; 64000 Da [Leclerq 2006]; lesser amounts of immunoreactive protein migrate in the 45-48 kDa range [Kusner 2007]; 43000 Da (SDS-PAGE) [Kusner 2007]; 42500 Da [Baker 2013]; 65200 Da [Baker 2013]
pH optimum in Homo sapiens: 7 [Stoffel 1973b]; 7.4 [Pitson 2000, Taha 2006b]; 7.4 (assay at) [Roberts 2004, Billich 2003, Dickinson 2015]; 7.5 (assay at) [Kim 2005]
pH range in Homo sapiens: 6-8.5 (pH 6: about 55% of maximum activity, pH 8.5: about 40% of maximum activity) [Stoffel 1973b]; 6.8-7.4 (greater than 60% of maximum activity) [Pitson 2000]
Temperature optimum in Homo sapiens: 37 °C (assay at) [Roberts 2004, Kim 2005, Dickinson 2015]; 30 °C (assay at) [Billich 2003]
Thermal stability in Homo sapiens: 37 °C (10% glycerol, 0.05% Triton X-100, 0.5 M NaCl, stable for 30 min) [Pitson 2000]
Storage in Homo sapiens: -18°C, stable for at least 3 weeks [Stoffel 1973b]; -20°C, 50% glycerol, remains stable [Don 2007]
Organic solvents in Homo sapiens: Glycerol (stable when stored at -20°C in the presence of 50% glycerol) [Don 2007]
Crystal structure in Homo sapiens: homology modeling based of Staphylococcus aureus diacylglycerol kinase, PDB entry 2QV7, and docking of substrate sphinganine 1-phosphatre to the model con taining bound ADP [Gao 2012]; purified recombinant truncated enzyme comprising residues 9-364, in apo-form and in complex with inhibitor SKI-II, and with inhibitor SKI-II and ADP, sitting drop vapour diffusion method, mixing of 0.001 ml of 10 mg/ml protein in 50 mM Tris-HCl, pH 8.5, 300 mM NaCl, 0.5 M GdnHCl, 10% glycerol, 0.1% Tween 20, and 10 mM DTT, and for complex crystals with a 3fold excess of inhibitor, and ATP/ADP, with 0.001 ml of well solution containing 1.0-1.4 M ammonium sulfate, 0.3-1.3 M NaCl, and 0.1 M Bis-Tris, pH 6.0, 16°C, X-ray diffraction structure determination and analysis at 2.0-2.3 A resolution, molecular replacement [Wang 2013]
Cloning in Homo sapiens: SPHK1 [Melendez 2000, Nava 2000]; expression of FLAG-tagged isozyme in HEK293 cells [Roberts 2004]; expression of FLAG-tagged isozyme in HEK293 cells, expression of His-tagged isozyme in Sf9 insect cells via baculovirus infection system [Roberts 2004]; transient expression in murine C2C12 myoblasts in the cytosolic fraction, in Golgi-enriched and endosome/plasma membrane fraction of transfected cells, the over-expressed SphK1 is localized at plasma membrane, as well as at internal membranes, SphK1 partially colocalized with caveolin-1, known to be an integral plasma membrane protein, secretion of extracellularly produced sphingosine 1-phosphate [Meacci 2004]; transient expression of HA-tagged isozymes SphK1 and SphK2 in CHO-K1 cells [Kim 2005]; DNA and amino acid sequence determination and analysis [Kee 2005]; isozymes SPHK1 and SPHK2, DNA and amino acid sequence determination and analysis [Baumruker 2005]; isozymes SPHK1 and SPHK2, several splicing variants are differently active, expression in HEK293 cells as EGFP-fusion proteins [Billich 2003]; expressed in HEK-293 cells [Huwiler 2006]; expressed in HEK-293T cells [Francy 2007]; expressed in C2C12 cells [Ma 2007]; expressed in KK/Ay type 2 diabetic mice [Ma 2007]; expressed in Escherichia coli [Don 2007]; overexpression of isoform Sk1 in HUVEC cell [Limaye 2009a]; 3- to 5fold overexpression in HUVEC cell [Limaye 2009b]; expression in HEK-293 cell [Maceyka 2008, Lim 2011]; expression in HEK-293 cell line [Hengst 2010]; transfection of A498 kidney adenocarcinoma cells [Gao 2012]; gene sphK1, sequence comparison of human isozymes sphingosine kinases 1 and 2 [Baker 2013]; gene sphK2, sequence comparison of human isozymes sphingosine kinases 1 and 2 [Baker 2013]; quantitative real-time reverse transcriptase-PCR expression analysis [Adada 2013]; recombinant expression of N-terminally His6-tagged wild-type and mutant enzymes in High Five cells using the baculovirus transfection method [Wang 2013]; isoform SphK1 is expressed in Saccharomyces cerevisiae strain CGY32 [Kashem 2016]; expressed in Escherichia coli BL21(DE3) cells and HEK-293T cells [Nishino 2019]; expressed in Saccharomyces cerevisiae strain KYA1 [Sibley 2020]
Purification in Homo sapiens: recombinant N-terminally His6-tagged wild-type and mutant enzymes from High Five cells by nickel affinity chromatography, the tag is cleaved by TEV protease, followed by anion and cation exchange chromatographies, and gel filtration [Wang 2013]; glutathione Sepharose bead chromatography [Nishino 2019]
Application in Homo sapiens: medicine involved in signal transduction by TRAF2, tumor necrosis factor-alpha receptor-associated factor 2 [Xia 2002]; medicine (isozyme SPHK1 is a potential therapeutic target in the treatment of inflammatory and autoimmune diseases) [Baumruker 2005]; medicine (potential therapeutic target in anti-cancer therapy) [Cuvillier 2007]; medicine (anti-tumor therapy) [Doell 2007]; medicine (patients with breast cancer that express higher CerS2 or 4 mRNA levels tend to show no changes in sphingosine kinase 1 levels, and likewise patients that express no change in CerS2 or CerS4 mRNA levels tend to express higher levels of sphingosine kinase 1. Results suggest an important role for the CerS genes in breast cancer etiology or diagnosis) [Erez-Roman 2010]; medicine (synthesis of shingosine kinase substrates as sphingosine 1-phosphate receptor prodrugs, with varying activities at the five sphingosine 1-phosphate receptors) [Foss 2009]; medicine (adenovirus-mediated SPK1 gene transfer promotes recovery of the surgically damaged mesothelial cell layer and prevents postoperative peritoneal adhesion formation) [Guo 2008]; medicine (the synovial fluid levels of sphingosine 1-phosphate are significantly higher in patients with rheumatoid arthritis than in those with osteoarthritis. Small chronic increases in SK1 activity in the endothelial cells enhance the ability of the cells to support inflammation and undergo angiogenesis, and sensitize the cells to inflammatory cytokines. The SK1 signaling pathway is activated in rheumatoid arthritis) [Limaye 2009b]; medicine (SPHK1in astrocytoma cell lines is elevated at both mRNA and protein levels, and the SPHK1 mRNA and protein are significantly up-regulated by up to 6.8- and 40fold, respectively, in primary astrocytomas compared with those in the adjacent noncancerous brain tissues. 41.2% of paraffin-embedded archival astrocytoma biopsies exhibit high expression of SPHK1. The up-regulation of SPHK1 is significantly correlated with the histologic grade of astrocytoma and patients with high SPHK1 level exhibit shorter survival time) [Li 2008b]; medicine (levels of SPHK1mRNA and protein are higher in gastric cancer cell lines than in normal gastric epithelial cells. SPHK1 protein level is up-regulated in gastric cancer lesions compared with that in the paired adjacent noncancerous tissues. Gastric cancer tissues from 65.7% of patients reveals high level of SPHK1protein expression in contrast to the undetectable or marginally detectable expression of SPHK1 in the adjacent noncancerous gastric tissues. Significantly different expression levels of SPHK1 are found in patients at different clinical stages. Patients with higher SPHK1expression have shorter overall survival time, whereas those with lower SPHK1 expression survive longer) [Li 2009]
Application in Homo sapiens: medicine (89% of human colon cancer samples tested stain positively for SphK1, whereas normal colon mucosa has negative or weak staining. Adenomas have higher expression of SphK1 versus normal mucosa, and colon cancers with metastasis have higher expression of SphK1 than those without metastasis) [Kawamori 2009]; medicine (the growth of SphK2-deficient MCF-7 breast tumor xenografts is markedly delayed when compared with controls. Infiltration of macrophages in SphK2-deficient and control tumors is comparable. Tumor-associated macrophages from SphK2-deficient tumors display a pronounced anti-tumor phenotype, showing an increased expression of pro-inflammatory markers/mediators such as NO, TNF-alpha, IL-12 and MHCII and a low expression of anti-inflammatory IL-10 and CD206) [Weigert 2009]; medicine (SphK1 inhibition by docetaxel is a two-step process involving an initial loss of enzyme activity followed by a decrease in SphK1 gene expression. Both pharmacological and siRNA-mediated SphK1 inhibition leads to a four-fold decrease in the docetaxel IC50 dose) [Sauer 2009]; medicine (isoform Sk1 expression is increased in the podocytes of kidney sections of patients with diabetic nephropathy) [Ren 2009]; medicine (isoform SphK1 protein and mRNA levels are higher in clinical tissue samples of patients with non-Hodgkin lymphomas than in reactive lymphoid hyperplasias, with a clear trend towards increasng levels with increasing clinicla grade) [Bayerl 2008]; medicine (pharmacologic SphK1 inhibition with B-5354c sensitizes LNCaP and PC-3 cells to docetaxel and camptothecin, respectively. In vivo, camptothecin and B-5354c alone display a limited effect on tumor growth in PC-3 cells, whereas in combination there is a synergy of effect on tumor size with a significant increase in the ceramide to sphingosine 1-phosphate sphingolipid ratio) [Pchejetski 2008]; medicine (sphingosine analogue FTY720, which is activated by phosphorylation specifically by SPHK2, mediates apoptotic signaling of cultured synovial fibroblasts) [Kamada 2009]; medicine (the expression level and properties of N-terminal 86 amino-acid isoform variant of sphingosine kinase 1, SK1b, in prostate cancer cells reduce its sensitivity to proteasomal degradation induced by 2-(4-hydroxyanilino)-4-(4-chlorophenyl)thiazole in comparison to isoform SK1a. The reduced sensitivity of SK1b to proteasomal degradation in response to 2-(4-hydroxyanilino)-4-(4-chlorophenyl)thiazole results in specific changes in ceramide and S1P levels that lead to apoptosis of androgen-sensitive but not androgen-independent LNCaP prostate cancer cells) [Lim 2012]
Application in Homo sapiens: drug development (the enzyme is a potential target for drug discovery) [Wang 2013]; medicine (sphingosine kinase-1 expression inversely correlates with survival after immune checkpoint inhibitor (ICI) therapy in melanoma tumors. Downregulation of sphingosine kinase-1 improves the efficacy of ICI therapy in various cancer models) [Imbert 2020]
Names used in Homo sapiens: SK [Roberts 2004]; sphinganine kinase [Roberts 2004, Meacci 2004, Kim 2005, Kee 2005, Baumruker 2005, Billich 2003, Akao 2006, Huwiler 2006, Doell 2007, Leclerq 2006, Taha 2006b, Don 2007, Kusner 2007, Radeff-Huang 2007]; SPHK [Meacci 2004, Kim 2005, Kee 2005, Baumruker 2005, Billich 2003, Radeff-Huang 2007]; the enzyme belongs to the subfamily of diacylglyceride kinases DAGKs [Baumruker 2005]; enzyme belongs to the SPHK superfamily [Billich 2003]; sphingosine kinase 1 [Kono 2007, Francy 2007, Ma 2007, Zhi 2006, Kohno 2006, Paugh 2008a, Paugh 2008b, Baker 2013, Adada 2013, Baek 2013, Patwardhan 2015, Wang 2013, Houck 2016, Kashem 2016, Vettorazzi 2020, Bayraktar 2017, Nishino 2019, Worrell 2019]; sphingosine kinase 2 [Kono 2007, Baker 2013, Baek 2013, Patwardhan 2015, Congdon 2016, Houck 2016, Kashem 2016, Vettorazzi 2020, Worrell 2019, Sibley 2020]; SPHK1 [Kono 2007, Cuvillier 2007, Akao 2006, Francy 2007, Ma 2007, Zhi 2006, Kohno 2006, Paugh 2008a, Dickinson 2015, Patwardhan 2015, Wang 2013, Imbert 2020]; SPHK2 [Kono 2007, Don 2007, Dickinson 2015, Patwardhan 2015]; sphingosine kinase-1 [Cuvillier 2007, Tangadanchu 2020, Imbert 2020]; SK-1 [Huwiler 2006, Doell 2007]; SK-2 [Huwiler 2006, Doell 2007]; SK1 [Taha 2006a, Leclerq 2006, Taha 2006b, Kusner 2007, Siow 2010, Baker 2013, Adada 2013, Baek 2013]; sphingosine kinase-1 (is a substrate for the cysteine protease cathepsin B) [Taha 2006a]; SK2 [Leclerq 2006, Taha 2006b, Baker 2013, Baek 2013]; SPHK2 (isoform) [Congdon 2016, Houck 2016, Kashem 2016, Vettorazzi 2020, Tangadanchu 2020, Worrell 2019, Sibley 2020]; SPHK1 (isoform) [Houck 2016, Kashem 2016, Vettorazzi 2020, Tangadanchu 2020, Nishino 2019, Worrell 2019]; SK1 (isoform) [Bayraktar 2017, Imbert 2020]; sphingosine kinase-2 [Tangadanchu 2020]
Organism in Homo sapiens: SPHK1 [Nava 2000]; recombinant enzyme [Pitson 2001]

References:
[Stoffel 1973b] Stoffel, W.; Hellenbroich, B.; Heimann, G. Properties and specificities of sphingosine kinase from blood platelets (1973), Hoppe-Seyler's Z. Physiol. Chem., 354, 1311-1316.
[Pitson 2000] Pitson, S.M.; D'Andrea R.J.; Vandeleur, L.; Moretti, P.A.; Xia, P.; Gamble, J.R.; Vadas, M.A.; Wattenberg, B.W. Human sphingosine kinase: purification, molecular cloning and characterization of the native and recombinant enzymes (2000), Biochem. J., 350, 429-441.
[Xia 2002] Xia, P.; Wang, L.; Moretti, P.A.B.; Albanese, N.; Chai, F.; Pitson, S.M.; D'Andrea, R.J.; Gamble, J.R.; Vadas, M.A. Sphingosine kinase interacts with TRAF2 and dissects tumor necrosis factor-a signaling (2002), J. Biol. Chem., 277, 7996-8003.
[Melendez 2000] Melendez, A.J.; Carlos-Dias, E.; Gosink, M.; Allen, J.M.; Takacs, L. Human sphingosine kinase: molecular cloning, functional characterization and tissue distribution (2000), Gene, 251, 19-26.
[Nava 2000] Nava, V.E.; Lacana, E.; Poulton, S.; Liu, H.; Sugiura, M.; Kono, K.; Milstien, S.; Kohama, T.; Spiegel, S. Functional characterization of human sphingosine kinase-1 (2000), FEBS Lett., 473, 81-84.
[Labesse 2002] Labesse, G.; Douguet, D.; Assairi, L.; Gilles, A.M. Diacylglyceride kinases, sphingosine kinases and NAD kinases: distant relatives of 6-phosphofructokinases (2002), Trends Biochem. Sci., 27, 273-275.
[Pitson 2001] Pitson, S.M.; Moretti, P.A.B.; Zebol, J.R.; Vadas, M.A.; D'Andrea, R.J.; Wattenberg, B.W. A point mutant of human sphingosine kinase 1 with increased catalytic activity (2001), FEBS Lett., 509, 169-173.
[Roberts 2004] Roberts, J.L.; Moretti, P.A.B.; Darrow, A.L.; Derian, C.K.; Vadas, M.A.; Pitson, S.M. An assay for sphingosine kinase activity using biotinylated sphingosine and streptavidin-coated membranes (2004), Anal. Biochem., 331, 122-129.
[Meacci 2004] Meacci, E.; Cencetti, F.; Donati, C.; Nuti, F.; Becciolini, L.; Bruni, P. Sphingosine kinase activity is required for sphingosine-mediated phospholipase D activation in C2C12 myoblasts (2004), Biochem. J., 381, 655-663.
[Kim 2005] Kim, J.W.; Kim, Y.W.; Inagaki, Y.; Hwang, Y.A.; Mitsutake, S.; Ryu, Y.W.; Lee, W.K.; Ha, H.J.; Park, C.S.; Igarashi, Y. Synthesis and evaluation of sphingoid analogs as inhibitors of sphingosine kinases (2005), Bioorg. Med. Chem., 13, 3475-3485.
[Kee 2005] Kee, T.H.; Vit, P.; Melendez, A.J. Sphingosine kinase signalling in immune cells (2005), Clin. Exp. Pharmacol. Physiol., 32, 153-161.
[Baumruker 2005] Baumruker, T.; Bornancin, F.; Billich, A. The role of sphingosine and ceramide kinases in inflammatory responses (2005), Immunol. Lett., 96, 175-185.
[Billich 2003] Billich, A.; Bornancin, F.; Devay, P.; Mechtcheriakova, D.; Urtz, N.; Baumruker, T. Phosphorylation of the immunomodulatory drug FTY720 by sphingosine kinases (2003), J. Biol. Chem., 278, 47408-47415.
[Kono 2007] Kono, Y.; Nishiuma, T.; Nishimura, Y.; Kotani, Y.; Okada, T.; Nakamura, S.; Yokoyama, M. Sphingosine kinase 1 regulates differentiation of human and mouse lung fibroblasts mediated by TGF-beta1 (2007), Am. J. Respir. Cell Mol. Biol., 37, 395-404.
[Cuvillier 2007] Cuvillier, O. Sphingosine kinase-1 - a potential therapeutic target in cancer (2007), Anticancer Drugs, 18, 105-110.
[Akao 2006] Akao, Y.; Banno, Y.; Nakagawa, Y.; Hasegawa, N.; Kim, T.J.; Murate, T.; Igarashi, Y.; Nozawa, Y. High expression of sphingosine kinase 1 and S1P receptors in chemotherapy-resistant prostate cancer PC3 cells and their camptothecin-induced up-regulation (2006), Biochem. Biophys. Res. Commun., 342, 1284-1290.
[Huwiler 2006] Huwiler, A.; Doell, F.; Ren, S.; Klawitter, S.; Greening, A.; Roemer, I.; Bubnova, S.; Reinsberg, L.; Pfeilschifter, J. Histamine increases sphingosine kinase-1 expression and activity in the human arterial endothelial cell line EA.hy 926 by a PKC-alpha-dependent mechanism (2006), Biochim. Biophys. Acta, 1761, 367-376.
[Francy 2007] Francy, J.M.; Nag, A.; Conroy, E.J.; Hengst, J.A.; Yun, J.K. Sphingosine kinase 1 expression is regulated by signalling through PI3K, AKT2, and mTOR in human coronary artery smooth muscle cells (2007), Biochim. Biophys. Acta, 1769, 253-265.
[Ma 2007] Ma, M.M.; Chen, J.L.; Wang, G.G.; Wang, H.; Lu, Y.; Li, J.F.; Yi, J.; Yuan,Y.J.; Zhang, Q.W.; Mi, J.; Wang, L.Sh.; Duan, H.F.; Wu, C.T. : Sphingosine kinase 1 participates in insulin signalling and regulates glucose metabolism and homeostasis in KK/Ay diabetic mice (2007), Diabetologia, 50, 891-900.
[Doell 2007] Doell, F.; Pfeilschifter, J.; Huwiler, A. Prolactin upregulates sphingosine kinase-1 expression and activity in the human breast cancer cell line MCF7 and triggers enhanced proliferation and migration (2007), Endocr. Relat. Cancer, 14, 325-335.
[Taha 2006a] Taha, T.A.; El-Alwani, M.; Hannun, Y.A.; Obeid, L.M. Sphingosine kinase-1 is cleaved by cathepsin B in vitro: Identification of the initial cleavage sites for the protease (2006), FEBS Lett., 580, 6047-6054.
[Leclerq 2006] Leclerq, T.M.; Pitson, S.M Cellular signalling by sphingosine kinase and sphingosine 1-phosphate (2006), IUBMB Life, 58, 467-472.
[Taha 2006b] Taha, T.A.; Hannun, Y.A.; Obeid, L.M. Sphingosine kinase: biochemical and cellular regulation and role in disease (2006), J. Biochem. Mol. Biol., 39, 113-131.
[Don 2007] Don, A.S.; Martinez-Lamenca, C.; Webb, W.R.; Proia, R.L.; Roberts, E.; Rosen, H. Essential requirement for sphingosine kinase 2 in a sphingolipid apoptosis pathway activated by FTY720 analogues (2007), J. Biol. Chem., 282, 15833-15842.
[Kusner 2007] Kusner, D.J.; Thompson, C.R.; Melrose, N.A.; Pitson, S.M.; Obeid, L.M.; Iyer, S.S. The localization and activity of sphingosine kinase 1 are coordinately regulated with actin cytoskeletal dynamics in macrophages (2007), J. Biol. Chem., 282, 23147-23162.
[Radeff-Huang 2007] Radeff-Huang, J.; Seasholtz, T.M.; Chang, J.W.; Smith, J.M.; Walsh, C.T.; Brown, J.H. Tumor necrosis factor-alpha-stimulated cell proliferation is mediated through sphingosine kinase-dependent Akt activation and cyclin D expression (2007), J. Biol. Chem., 282, 863-870.
[Zhi 2006] Zhi, L.; Leung, B.P.; Melendez, A.J. Sphingosine kinase 1 regulates pro inflammatory responses triggered by TNFalpha in primary human monocytes (2006), J. Cell. Physiol., 208, 109-115.
[Kohno 2006] Kohno, M.; Momoi, M.; Oo, M.L.; Paik, J.H.; Lee, Y.M.; Venkataraman, K.; Ai, Y.; Ristimaki, A.OP.; Fyrst, H.; Sano, H.; Rosenberg, D.; Saba, J.D.; Proia, R.L.; Hla1, T. Intracellular role for sphingosine kinase 1 in intestinal adenoma cell proliferation (2006), Mol. Cell. Biol., 26, 7211-7223.
[Paugh 2008a] Paugh, S.W.; Paugh, B.S.; Rahmani, M.; Kapitonov, D.; Almenara, J.A.; Kordula, T.; Milstien, S.; Adams, J.K.; Zipkin, R.E.; Grant, S.; Spiegel, S. A selective sphingosine kinase 1 inhibitor integrates multiple molecular therapeutic targets in human leukemia (2008), Blood, 112, 1382-1391.
[Paugh 2008b] Paugh, B.S.; Paugh, S.W.; Bryan, L.; Kapitonov, D.; Wilczynska, K.M.; Gopalan, S.M.; Rokita, H.; Milstien, S.; Spiegel, S.; Kordula, T. EGF regulates plasminogen activator inhibitor-1 (PAI-1) by a pathway involving c-Src, PKCdelta, and sphingosine kinase 1 in glioblastoma cells (2008), FASEB J., 22, 455-465.
[Hayashi 2009] Hayashi, H.; Nakagami, H.; Takami, Y.; Koriyama, H.; Mori, M.; Tamai, K.; Sun, J.; Nagao, K.; Morishita, R.; Kaneda, Y. FHL-2 suppresses VEGF-induced phosphatidylinositol 3-kinase/Akt activation via interaction with sphingosine kinase-1 (2009), Arterioscler. Thromb. Vasc. Biol., 29, 909-914.
[Erez-Roman 2010] Erez-Roman, R.; Pienik, R.; Futerman, A.H. Increased ceramide synthase 2 and 6 mRNA levels in breast cancer tissues and correlation with sphingosine kinase expression (2010), Biochem. Biophys. Res. Commun., 391, 219-223.
[Foss 2009] Foss, F.W.; Mathews, T.P.; Kharel, Y.; Kennedy, P.C.; Snyder, A.H.; Davis, M.D.; Lynch, K.R.; Macdonald, T.L. Synthesis and biological evaluation of sphingosine kinase substrates as sphingosine-1-phosphate receptor prodrugs (2009), Bioorg. Med. Chem., 17, 6123-6136.
[Guo 2008] Guo, Q.; Li, Q.; Liu, H.; Li, R.; Wu, C.; Wang, L. Sphingosine kinase 1 gene transfer reduces postoperative peritoneal adhesion in an experimental model (2008), Br. J. Surg., 95, 252-258.
[Limaye 2009a] Limaye, V.; Vadas, M.A.; Pitson, S.M.; Gamble, J.R. The effects of markedly raised intracellular sphingosine kinase-1 activity in endothelial cells (2009), Cell. Mol. Biol. Lett., 14, 411-423.
[Limaye 2009b] Limaye, V.; Xia, P.; Hahn, C.; Smith, M.; Vadas, M.A.; Pitson, S.M.; Gamble, J.R. Chronic increases in sphingosine kinase-1 activity induce a pro-inflammatory, pro-angiogenic phenotype in endothelial cells (2009), Cell. Mol. Biol. Lett., 14, 424-441.
[Li 2008b] Li, J.; Guan, H.Y.; Gong, L.Y.; Song, L.B.; Zhang, N.; Wu, J.; Yuan, J.; Zheng, Y.J.; Huang, Z.S.; Li, M. Clinical significance of sphingosine kinase-1 expression in human astrocytomas progression and overall patient survival (2008), Clin. Cancer Res., 14, 6996-7003.
[Li 2009] Li, W.; Yu, C.P.; Xia, J.T.; Zhang, L.; Weng, G.X.; Zheng, H.Q.; Kong, Q.L.; Hu, L.J.; Zeng, M.S.; Zeng, Y.X.; Li, M.; Li, J.; Song, L.B. Sphingosine kinase 1 is associated with gastric cancer progression and poor survival of patients (2009), Clin. Cancer Res., 15, 1393-1399.
[Kawamori 2009] Kawamori, T.; Kaneshiro, T.; Okumura, M.; Maalouf, S.; Uflacker, A.; Bielawski, J.; Hannun, Y.A.; Obeid, L.M. Role for sphingosine kinase 1 in colon carcinogenesis (2009), FASEB J., 23, 405-414.
[Zebol 2009] Zebol, J.R.; Hewitt, N.M.; Moretti, P.A.; Lynn, H.E.; Lake, J.A.; Li, P.; Vadas, M.A.; Wattenberg, B.W.; Pitson, S.M. The CCT/TRiC chaperonin is required for maturation of sphingosine kinase 1 (2009), Int. J. Biochem. Cell Biol., 41, 822-827.
[Weigert 2009] Weigert, A.; Schiffmann, S.; Sekar, D.; Ley, S.; Menrad, H.; Werno, C.; Grosch, S.; Geisslinger, G.; Bruene, B. Sphingosine kinase 2 deficient tumor xenografts show impaired growth and fail to polarize macrophages towards an anti-inflammatory phenotype (2009), Int. J. Cancer, 125, 2114-2121.
[Sauer 2009] Sauer, L.; Nunes, J.; Salunkhe, V.; Skalska, L.; Kohama, T.; Cuvillier, O.; Waxman, J.; Pchejetski, D. Sphingosine kinase 1 inhibition sensitizes hormone-resistant prostate cancer to docetaxel (2009), Int. J. Cancer, 125, 2728-2736.
[Ren 2009] Ren, S.; Babelova, A.; Moreth, K.; Xin, C.; Eberhardt, W.; Doller, A.; Pavenstaedt, H.; Schaefer, L.; Pfeilschifter, J.; Huwiler, A. Transforming growth factor-beta2 upregulates sphingosine kinase-1 activity, which in turn attenuates the fibrotic response to TGF-beta2 by impeding CTGF expression (2009), Kidney Int., 76, 857-867.
[Bayerl 2008] Bayerl, M.G.; Bruggeman, R.D.; Conroy, E.J.; Hengst, J.A.; King, T.S.; Jimenez, M.; Claxton, D.F.; Yun, J.K. Sphingosine kinase 1 protein and mRNA are overexpressed in non-Hodgkin lymphomas and are attractive targets for novel pharmacological interventions (2008), Leuk. Lymphoma, 49, 948-954.
[Pchejetski 2008] Pchejetski, D.; Doumerc, N.; Golzio, M.; Naymark, M.; Teissie, J.; Kohama, T.; Waxman, J.; Malavaud, B.; Cuvillier, O. Chemosensitizing effects of sphingosine kinase-1 inhibition in prostate cancer cell and animal models (2008), Mol. Cancer Ther., 7, 1836-1845.
[Maceyka 2008] Maceyka, M.; Alvarez, S.E.; Milstien, S.; Spiegel, S. Filamin A links sphingosine kinase 1 and sphingosine-1-phosphate receptor 1 at lamellipodia to orchestrate cell migration (2008), Mol. Cell. Biol., 28, 5687-5697.
[Kamada 2009] Kamada, K.; Arita, N.; Tsubaki, T.; Takubo, N.; Fujino, T.; Soga, Y.; Miyazaki, T.; Yamamoto, H.; Nose, M. Expression of sphingosine kinase 2 in synovial fibroblasts of rheumatoid arthritis contributing to apoptosis by a sphingosine analogue, FTY720 (2009), Pathol. Int., 59, 382-389.
[Hengst 2010] Hengst, J.; Guilford, J.; Conroy, E.; Wang, X.; Yun, J. Enhancement of sphingosine kinase 1 catalytic activity by deletion of 21 amino acids from the COOH-terminus (2010), Arch. Biochem. Biophys., 494, 23-31.
[Lim 2012] Lim, K.G.; Tonelli, F.; Berdyshev, E.; Gorshkova, I.; Leclercq, T.; Pitson, S.M.; Bittman, R.; Pyne, S.; Pyne, N.J. Inhibition kinetics and regulation of sphingosine kinase 1 expression in prostate cancer cells: functional differences between sphingosine kinase 1a and 1b (2012), Int. J. Biochem. Cell Biol., 44, 1457-1464.
[Lim 2011] Lim, K.G.; Tonelli, F.; Li, Z.; Lu, X.; Bittman, R.; Pyne, S.; Pyne, N.J. FTY720 analogues as sphingosine kinase 1 inhibitors: enzyme inhibition kinetics, allosterism, proteasomal degradation, and actin rearrangement in MCF-7 breast cancer cells (2011), J. Biol. Chem., 286, 18633-18640.
[Siow 2010] Siow, D.L.; Anderson, C.D.; Berdyshev, E.V.; Skobeleva, A.; Pitson, S.M.; Wattenberg, B.W. Intracellular localization of sphingosine kinase 1 alters access to substrate pools but does not affect the degradative fate of sphingosine-1-phosphate (2010), J. Lipid Res., 51, 2546-2559.
[Gao 2012] Gao, P.; Peterson, Y.; Smith, R.; Smith, C. Characterization of isoenzyme-selective inhibitors of human sphingosine kinases (2012), PLoS ONE, 7, e44543.
[Baker 2013] Baker, D.; Pham, T.; Sparks, M. Structure and catalytic function of sphingosine kinases: analysis by site-directed mutagenesis and enzyme kinetics (2013), Biochim. Biophys. Acta, 1831, 139-146.
[Dickinson 2015] Dickinson, A.; Meyer, M.; Pawlak, E.; Gomez, S.; Jaspers, I.; Allbritton, N. Analysis of sphingosine kinase activity in single natural killer cells from peripheral blood (2015), Integr. Biol., 7, 392-401.
[Adada 2013] Adada, M.M.; Orr-Gandy, K.A.; Snider, A.J.; Canals, D.; Hannun, Y.A.; Obeid, L.M.; Clarke, C.J. Sphingosine kinase 1 regulates tumor necrosis factor-mediated RANTES induction through p38 mitogen-activated protein kinase but independently of nuclear factor kappaB activation (2013), J. Biol. Chem., 288, 27667-27679.
[Baek 2013] Baek, D.; MacRitchie, N.; Anthony, N.; MacKay, S.; Pyne, S.; Pyne, N.; Bittman, R. Structure-activity relationships and molecular modeling of sphingosine kinase inhibitors (2013), J. Med. Chem., 56, 9310-9327.
[Patwardhan 2015] Patwardhan, N.N.; Morris, E.A.; Kharel, Y.; Raje, M.R.; Gao, M.; Tomsig, J.L.; Lynch, K.R.; Santos, W.L. Structure-activity relationship studies and in vivo activity of guanidine-based sphingosine kinase inhibitors: discovery of SphK1- and SphK2-selective inhibitors (2015), J. Med. Chem., 58, 1879-1899.
[Wang 2013] Wang, Z.; Min, X.; Xiao, S.H.; Johnstone, S.; Romanow, W.; Meininger, D.; Xu, H.; Liu, J.; Dai, J.; An, S.; Thibault, S.; Walker, N. Molecular basis of sphingosine kinase 1 substrate recognition and catalysis (2013), Structure, 21, 798-809.
[Congdon 2016] Congdon, M.D.; Kharel, Y.; Brown, A.M.; Lewis, S.N.; Bevan, D.R.; Lynch, K.R.; Santos, W.L. Structure-activity relationship studies and molecular modeling of naphthalene-based sphingosine kinase 2 inhibitors (2016), ACS Med. Chem. Lett., 7, 229-234 .
[Houck 2016] Houck, J.D.; Dawson, T.K.; Kennedy, A.J.; Kharel, Y.; Naimon, N.D.; Field, S.D.; Lynch, K.R.; Macdonald, T.L. Structural requirements and docking analysis of amidine-based sphingosine kinase 1 inhibitors containing oxadiazoles (2016), ACS Med. Chem. Lett., 7, 487-492 .
[Kashem 2016] Kashem, M.; Kennedy, C.; Fogarty, K.; Dimock, J.; Zhang, Y.; Sanville-Ross, M.; Skow, D.; Brunette, S.; Swantek, J.; Hummel, H.; Swindle, J.; Nelson, R. A high-throughput genetic complementation assay in yeast cells identified selective inhibitors of sphingosine kinase 1 not found using a cell-free enzyme assay (2016), Assay Drug Dev. Technol., 14, 39-49 .
[Vettorazzi 2020] Vettorazzi, M.; Insuasty, D.; Lima, S.; Gutierrez, L.; Nogueras, M.; Marchal, A.; Abonia, R.; Andujar, S.; Spiegel, S.; Cobo, J.; Enriz, R. Design of new quinolin-2-one-pyrimidine hybrids as sphingosine kinases inhibitors (2020), Bioorg. Chem., 94, 103414 .
[Bayraktar 2017] Bayraktar, O.; Ozkirimli, E.; Ulgen, K. Sphingosine kinase 1 (SK1) allosteric inhibitors that target the dimerization site (2017), Comput. Biol. Chem., 69, 64-76 .
[Tangadanchu 2020] Tangadanchu, V.K.R.; Jiang, H.; Yu, Y.; Graham, T.J.A.; Liu, H.; Rogers, B.E.; Gropler, R.; Perlmutter, J.; Tu, Z. Structure-activity relationship studies and bioactivity evaluation of 1,2,3-triazole containing analogues as a selective sphingosine kinase-2 inhibitors (2020), Eur. J. Med. Chem., 206, 112713 .
[Nishino 2019] Nishino, S.; Yamashita, H.; Tamori, M.; Mashimo, M.; Yamagata, K.; Nakamura, H.; Murayama, T. Translocation and activation of sphingosine kinase 1 by ceramide-1-phosphate (2019), J. Cell. Biochem., 120, 5396-5408 .
[Worrell 2019] Worrell, B.L.; Brown, A.M.; Santos, W.L.; Bevan, D.R. In silico characterization of structural distinctions between isoforms of human and mouse sphingosine kinases for accelerating drug discovery (2019), J. Chem. Inf. Model., 59, 2339-2351 .
[Sibley 2020] Sibley, C.D.; Morris, E.A.; Kharel, Y.; Brown, A.M.; Huang, T.; Bevan, D.R.; Lynch, K.R.; Santos, W.L. Discovery of a small side cavity in sphingosine kinase 2 that enhances inhibitor potency and selectivity (2020), J. Med. Chem., 63, 1178-1198 .
[Imbert 2020] Imbert, C.; Montfort, A.; Fraisse, M.; Marcheteau, E.; Gilhodes, J.; Martin, E.; Bertrand, F.; Marcellin, M.; Burlet-Schiltz, O.; Peredo, A.G.; Garcia, V.; Carpentier, S.; Tartare-Deckert, S.; Brousset, P.; Rochaix, P.; Puisset, F.; Filleron, T.; Meyer, N.; Lamant, L.; Levade, T.; Segui, B.; Andrieu-Abadie, N.; Colacios, C. Resistance of melanoma to immune checkpoint inhibitors is overcome by targeting the sphingosine kinase-1 (2020), Nat. Commun., 11, 437 .